Aranotin (USAN/INN)
KEGG drug D02974

[Properties]
  Formula: C20H18N2O7S2
  Exact mass: 462.0555
  Mol weight: 462.50

[Efficacy]
  Antiviral

[Cross-references]
  CAS: 19885-51-9
  PubChem: 17397131
  ChEBI: 188552 88274
  LigandBox: D02974
  NIKKAJI: J12.821J
